Platelet activation - Homo sapiens (human)
KEGG pathway hsa04611
Organism: Homo sapiens (human) (Eukaryotes > Animals > Mammals > Primates)
Class: Organismal Systems > Immune system

Platelets play a key and beneficial role for primary hemostasis on the disruption of the integrity of vessel wall. Platelet adhesion and activation at sites of vascular wall injury is initiated by adhesion to adhesive macromolecules, such as collagen and von Willebrand factor (vWF), or by soluble platelet agonists, such as ADP, thrombin, and thromboxane A2. Different receptors are stimulated by various agonists, almost converging in increasing intracellular Ca2+ concentration that stimulate platelet shape change and granule secretion and ultimately induce the "inside-out" signaling process leading to activation of the ligand-binding function of integrin alpha IIb beta 3. Binding of alpha IIb beta 3 to its ligands, mainly fibrinogen, mediates platelet adhesion and aggregation and triggers "outside-in" signaling, resulting in platelet spreading, additional granule secretion, stabilization of platelet adhesion and aggregation, and clot retraction.

Interactions and regulation:
* Thromboxane A2 activates TBXA2R.
* TBXA2R activates GNA13 and GNAQ.
* GNA13 activates ARHGEF12/ARHGEF1.
* ARHGEF12/ARHGEF1 activates RHOA.
* RHOA activates ROCK1/ROCK2.
* ROCK1/ROCK2 activates PPP1R12A group (PPP1R12A, PPP1CA, PPP1CB, PPP1CC) by phosphorylation.
* PPP1R12A group activates MYL12B/MYL12A by dephosphorylation.
* GNAQ activates PLCB1 group (PLCB1, PLCB2, PLCB3, PLCB4).
* PLCB1 group activates D-myo-Inositol 1,4,5-trisphosphate and Diacylglycerol.
* D-myo-Inositol 1,4,5-trisphosphate activates ITPR1/ITPR2/ITPR3.
* Diacylglycerol activates PRKCI/PRKCZ and RASGRP1/RASGRP2.
* RASGRP1/RASGRP2 activates RAP1A/RAP1B.
* RASGRP1/RASGRP2 indirectly activates PLA2G4B group (PLA2G4B, PLA2G4E, PLA2G4F, PLA2G4D, PLA2G4A, PLA2G4C, JMJD7-PLA2G4B).
* RAP1A/RAP1B activates APBB1IP.
* APBB1IP activates TLN1/TLN2.
* TLN1/TLN2 activates ITGA2B/ITGB3.
* ITGA2B/ITGB3 activates GNA13.
* ITGA2B/ITGB3 binds FGA/FGB/FGG.
* GNA13 activates SRC.
* SRC activates ARHGAP35 by phosphorylation.
* SRC activates FCGR2A.
* ARHGAP35 inhibits RHOA.
* FCGR2A activates SYK.
* SYK activates PLCG2.
* PLCG2 activates D-myo-Inositol 1,4,5-trisphosphate and Diacylglycerol.
* PLA2G4B group activates Arachidonate.
* PRKCI/PRKCZ activates RAP1A/RAP1B.
* F2 activates F2R/F2RL3.
* F2R/F2RL3 activates GNA13 and GNAQ.
* ATP activates P2RX1.
* STIM1 indirectly activates ORAI1.
* ADP activates P2RX1, P2RY1 and P2RY12.
* P2RY1 activates GNAQ.
* P2RY12 activates GNAI1/GNAI2/GNAI3.
* GNAI1/GNAI2/GNAI3 activates PIK3R6/PIK3R5/PIK3CG.
* GNAI1/GNAI2/GNAI3 inhibits ADCY1 group (ADCY1, ADCY2, ADCY3, ADCY5, ADCY6, ADCY7, ADCY8, ADCY9, ADCY4).
* ADCY1 group activates 3',5'-Cyclic AMP.
* 3',5'-Cyclic AMP inhibits ITPR1/ITPR2/ITPR3.
* 3',5'-Cyclic AMP activates PRKACA/PRKACB/PRKACG.
* PRKACA/PRKACB/PRKACG activates VASP by phosphorylation.
* VASP activates ACTB/ACTG1.
* ACTB/ACTG1 activates ITGA2B/ITGB3.
* Calcium cation activates MYLK4 group (MYLK4, MYLK, MYLK2, MYLK3) and RASGRP1/RASGRP2.
* MYLK4 group activates MYL12B/MYL12A by phosphorylation.
* FERMT3 activates ITGA2B/ITGB3.
* COL1A1/COL1A2/COL3A1 activates GP6 and ITGA2/ITGB1.
* GP6 binds LYN, FYN and FCER1G.
* FCER1G binds SYK.
* FCER1G activates PIK3CA group (PIK3CA, PIK3CB, PIK3CD, PIK3R1, PIK3R2, PIK3R3, P3R3URF-PIK3R3).
* PIK3CA group indirectly activates the complex of LCP2 + BTK + PLCG2 and AKT3/AKT1/AKT2.
* AKT3/AKT1/AKT2 activates NOS3 by phosphorylation.
* NOS3 activates Nitric oxide.
* Nitric oxide activates GUCY1A2/GUCY1A1/GUCY1B1.
* GUCY1A2/GUCY1A1/GUCY1B1 activates 3',5'-Cyclic GMP.
* 3',5'-Cyclic GMP activates PRKG1/PRKG2.
* PRKG1/PRKG2 activates MAPK14 group (MAPK14, MAPK11, MAPK13, MAPK12).
* MAPK14 group activates MAPK1/MAPK3.
* MAPK1/MAPK3 indirectly activates PLA2G4B group.
* FYN activates FCER1G by phosphorylation.
* LYN activates FCER1G by phosphorylation.
* ITGA2/ITGB1 activates PIK3CA group.
* Prostaglandin I2 activates PTGIR.
* PTGIR activates GNAS.
* GNAS activates ADCY1 group.
* Phosphatidylinositol-3,4,5-trisphosphate activates RASGRP1/RASGRP2 and AKT3/AKT1/AKT2.
* ADAMTS13 inhibits VWF.
* VWF activates the complex of GP1BA + GP1BB + GP9 + GP5.
* The complex of GP1BA + GP1BB + GP9 + GP5 binds LYN.
* The complex of GP1BA + GP1BB + GP9 + GP5 activates PIK3CA group.
* PTGS1 activates Prostaglandin H2 and Prostaglandin G2.
* TBXAS1 activates Thromboxane A2.

Genes:
* AKT3 (10000): AKT serine/threonine kinase 3 [K04456; EC 2.7.11.1]
* PLA2G4B (100137049): phospholipase A2 group IVB [K16342; EC 3.1.1.4]
* RASGRP1 (10125): RAS guanyl releasing protein 1 [K04350]
* RASGRP2 (10235): RAS guanyl releasing protein 2 [K12361]
* MYL12B (103910): myosin light chain 12B [K12757]
* MYL12A (10627): myosin light chain 12A [K12757]
* GNA13 (10672): G protein subunit alpha 13 [K04639]
* ADCY1 (107): adenylate cyclase 1 [K08041; EC 4.6.1.1]
* ADCY2 (108): adenylate cyclase 2 [K08042; EC 4.6.1.1]
* ADCY3 (109): adenylate cyclase 3 [K08043; EC 4.6.1.1]
* P3R3URF-PIK3R3 (110117499): P3R3URF-PIK3R3 readthrough [K02649]
* ADAMTS13 (11093): ADAM metallopeptidase with thrombospondin type 1 motif 13 [K08627; EC 3.4.24.87]
* ADCY5 (111): adenylate cyclase 5 [K08045; EC 4.6.1.1]
* ADCY6 (112): adenylate cyclase 6 [K08046; EC 4.6.1.1]
* ADCY7 (113): adenylate cyclase 7 [K08047; EC 4.6.1.1]
* ADCY8 (114): adenylate cyclase 8 [K08048; EC 4.6.1.1]
* ADCY9 (115): adenylate cyclase 9 [K08049; EC 4.6.1.1]
* PLA2G4E (123745): phospholipase A2 group IVE [K16342; EC 3.1.1.4]
* COL1A1 (1277): collagen type I alpha 1 chain [K06236]
* COL1A2 (1278): collagen type I alpha 2 chain [K06236]
* COL3A1 (1281): collagen type III alpha 1 chain [K06236, K19720]
* MAPK14 (1432): mitogen-activated protein kinase 14 [K04441; EC 2.7.11.24]
* PIK3R6 (146850): phosphoinositide-3-kinase regulatory subunit 6 [K21290]
* ADCY4 (196883): adenylate cyclase 4 [K08044; EC 4.6.1.1]
* AKT1 (207): AKT serine/threonine kinase 1 [K04456; EC 2.7.11.1]
* AKT2 (208): AKT serine/threonine kinase 2 [K04456; EC 2.7.11.1]
* F2 (2147): coagulation factor II, thrombin [K01313; EC 3.4.21.5]
* F2R (2149): coagulation factor II thrombin receptor [K03914]
* FCER1G (2207): Fc epsilon receptor Ig [K07983]
* FCGR2A (2212): Fc gamma receptor IIa [K06472]
* FGA (2243): fibrinogen alpha chain [K03903]
* FGB (2244): fibrinogen beta chain [K03904]
* FGG (2266): fibrinogen gamma chain [K03905]
* PLCB1 (23236): phospholipase C beta 1 [K05858; EC 3.1.4.11]
* ARHGEF12 (23365): Rho guanine nucleotide exchange factor 12 [K07532]
* PIK3R5 (23533): phosphoinositide-3-kinase regulatory subunit 5 [K02649, K21290]
* FYN (2534): FYN proto-oncogene, Src family tyrosine kinase [K05703; EC 2.7.10.2]
* PLA2G4F (255189): phospholipase A2 group IVF [K16342; EC 3.1.1.4]
* GNAI1 (2770): G protein subunit alpha i1 [K04630]
* GNAI2 (2771): G protein subunit alpha i2 [K04630]
* GNAI3 (2773): G protein subunit alpha i3 [K04630]
* GNAQ (2776): G protein subunit alpha q [K04634]
* GNAS (2778): GNAS complex locus [K04632]
* GP1BA (2811): glycoprotein Ib platelet subunit alpha [K06261]
* GP1BB (2812): glycoprotein Ib platelet subunit beta [K06262]
* GP5 (2814): glycoprotein V platelet [K06260]
* GP9 (2815): glycoprotein IX platelet [K06263]
* PLA2G4D (283748): phospholipase A2 group IVD [K16342; EC 3.1.1.4]
* ARHGAP35 (2909): Rho GTPase activating protein 35 [K05732]
* GUCY1A2 (2977): guanylate cyclase 1 soluble subunit alpha 2 [K12318; EC 4.6.1.2]
* GUCY1A1 (2982): guanylate cyclase 1 soluble subunit alpha 1 [K12318; EC 4.6.1.2]
* GUCY1B1 (2983): guanylate cyclase 1 soluble subunit beta 1 [K12319; EC 4.6.1.2]
* MYLK4 (340156): myosin light chain kinase family member 4 [K00907; EC 2.7.11.18]
* ITGA2 (3673): integrin subunit alpha 2 [K06481]
* ITGA2B (3674): integrin subunit alpha 2b [K06476]
* ITGB1 (3688): integrin subunit beta 1 [K05719]
* ITGB3 (3690): integrin subunit beta 3 [K06493]
* ITPR1 (3708): inositol 1,4,5-trisphosphate receptor type 1 [K04958]
* ITPR2 (3709): inositol 1,4,5-trisphosphate receptor type 2 [K04959]
* ITPR3 (3710): inositol 1,4,5-trisphosphate receptor type 3 [K04960]
* RHOA (387): ras homolog family member A [K04513]
* LCP2 (3937): lymphocyte cytosolic protein 2 [K07361]
* LYN (4067): LYN proto-oncogene, Src family tyrosine kinase [K05854; EC 2.7.10.2]
* MYLK (4638): myosin light chain kinase [K00907; EC 2.7.11.18]
* PPP1R12A (4659): protein phosphatase 1 regulatory subunit 12A [K06270]
* NOS3 (4846): nitric oxide synthase 3 [K13242; EC 1.14.13.39]
* P2RX1 (5023): purinergic receptor P2X 1 [K05215]
* P2RY1 (5028): purinergic receptor P2Y1 [K04270]
* GP6 (51206): glycoprotein VI platelet [K06264]
* PIK3CA (5290): phosphatidylinositol-4,5-bisphosphate 3-kinase catalytic subunit alpha [K00922; EC 2.7.1.153]
* PIK3CB (5291): phosphatidylinositol-4,5-bisphosphate 3-kinase catalytic subunit beta [K00922; EC 2.7.1.153]
* PIK3CD (5293): phosphatidylinositol-4,5-bisphosphate 3-kinase catalytic subunit delta [K00922; EC 2.7.1.153]
* PIK3CG (5294): phosphatidylinositol-4,5-bisphosphate 3-kinase catalytic subunit gamma [K00922, K21289; EC 2.7.1.153, 2.7.1.153]
* PIK3R1 (5295): phosphoinositide-3-kinase regulatory subunit 1 [K02649]
* PIK3R2 (5296): phosphoinositide-3-kinase regulatory subunit 2 [K02649]
* PLA2G4A (5321): phospholipase A2 group IVA [K16342; EC 3.1.1.4]
* PLCB2 (5330): phospholipase C beta 2 [K05858; EC 3.1.4.11]
* PLCB3 (5331): phospholipase C beta 3 [K05858; EC 3.1.4.11]
* PLCB4 (5332): phospholipase C beta 4 [K05858; EC 3.1.4.11]
* PLCG2 (5336): phospholipase C gamma 2 [K05859; EC 3.1.4.11]
* APBB1IP (54518): amyloid beta precursor protein binding family B member 1 interacting protein [K17704]
* PPP1CA (5499): protein phosphatase 1 catalytic subunit alpha [K06269; EC 3.1.3.16]
* PPP1CB (5500): protein phosphatase 1 catalytic subunit beta [K06269; EC 3.1.3.16]
* PPP1CC (5501): protein phosphatase 1 catalytic subunit gamma [K06269; EC 3.1.3.16]
* PRKACA (5566): protein kinase cAMP-activated catalytic subunit alpha [K04345; EC 2.7.11.11]
* PRKACB (5567): protein kinase cAMP-activated catalytic subunit beta [K04345; EC 2.7.11.11]
* PRKACG (5568): protein kinase cAMP-activated catalytic subunit gamma [K04345; EC 2.7.11.11]
* PRKCI (5584): protein kinase C iota [K06069; EC 2.7.11.13]
* PRKCZ (5590): protein kinase C zeta [K06069, K18952; EC 2.7.11.13, 2.7.11.13]
* PRKG1 (5592): protein kinase cGMP-dependent 1 [K07376; EC 2.7.11.12]
* PRKG2 (5593): protein kinase cGMP-dependent 2 [K07376, K19477; EC 2.7.11.12, 2.7.11.12]
* MAPK1 (5594): mitogen-activated protein kinase 1 [K04371; EC 2.7.11.24]
* MAPK3 (5595): mitogen-activated protein kinase 3 [K04371; EC 2.7.11.24]
* MAPK11 (5600): mitogen-activated protein kinase 11 [K04441; EC 2.7.11.24]
* MAPK13 (5603): mitogen-activated protein kinase 13 [K04441; EC 2.7.11.24]
* PTGIR (5739): prostaglandin I2 receptor [K04263]
* PTGS1 (5742): prostaglandin-endoperoxide synthase 1 [K00509; EC 1.14.99.1]
* RAP1A (5906): RAP1A, member of RAS oncogene family [K04353]
* RAP1B (5908): RAP1B, member of RAS oncogene family [K07836]
* ACTB (60): actin beta [K05692]
* ROCK1 (6093): Rho associated coiled-coil containing protein kinase 1 [K04514; EC 2.7.11.39]
* MAPK12 (6300): mitogen-activated protein kinase 12 [K04441; EC 2.7.11.24]
* P2RY12 (64805): purinergic receptor P2Y12 [K04298]
* SRC (6714): SRC proto-oncogene, non-receptor tyrosine kinase [K05704; EC 2.7.10.2]
* STIM1 (6786): stromal interaction molecule 1 [K16059]
* SYK (6850): spleen associated tyrosine kinase [K05855; EC 2.7.10.2]
* TBXA2R (6915): thromboxane A2 receptor [K04264]
* TBXAS1 (6916): thromboxane A synthase 1 [K01832; EC 5.3.99.5]
* BTK (695): Bruton tyrosine kinase [K07370; EC 2.7.10.2]
* TLN1 (7094): talin 1 [K06271]
* ACTG1 (71): actin gamma 1 [K05692]
* VASP (7408): vasodilator stimulated phosphoprotein [K06274]
* VWF (7450): von Willebrand factor [K03900]
* TLN2 (83660): talin 2 [K06271]
* FERMT3 (83706): FERM domain containing kindlin 3 [K17084]
* ORAI1 (84876): ORAI calcium release-activated calcium modulator 1 [K16056]
* PIK3R3 (8503): phosphoinositide-3-kinase regulatory subunit 3 [K02649]
* MYLK2 (85366): myosin light chain kinase 2 [K00907; EC 2.7.11.18]
* PLA2G4C (8605): phospholipase A2 group IVC [K16342; EC 3.1.1.4]
* VAMP8 (8673): vesicle associated membrane protein 8 [K08512]
* JMJD7-PLA2G4B (8681): JMJD7-PLA2G4B readthrough [K16342; EC 3.1.1.4]
* SNAP23 (8773): synaptosome associated protein 23 [K08508]
* F2RL3 (9002): F2R like thrombin or trypsin receptor 3 [K04236]
* ARHGEF1 (9138): Rho guanine nucleotide exchange factor 1 [K12330]
* MYLK3 (91807): myosin light chain kinase 3 [K00907; EC 2.7.11.18]
* ROCK2 (9475): Rho associated coiled-coil containing protein kinase 2 [K04514, K17388; EC 2.7.11.39, 2.7.11.39]

Compounds on the reference map, across all species:
ATP; ADP; Calcium cation; Diacylglycerol; Arachidonate; Prostaglandin H2; Nitric oxide; 3',5'-Cyclic AMP; 3',5'-Cyclic GMP; D-myo-Inositol 1,4,5-trisphosphate; Prostaglandin I2; Thromboxane A2; Prostaglandin G2; Phosphatidylinositol-3,4,5-trisphosphate

Drugs:
* Epoprostenol (USAN/INN); Aspirin (JP18/USP); Argatroban (USP); Clopidogrel bisulfate (USP); Ticlopidine hydrochloride (JP18/USP); Tirofiban hydrochloride (USAN); Pimilprost (JAN/INN); Trapidil (JP18/INN); Epoprostenol sodium (JAN/USAN); Beraprost sodium (JP18/USAN); Ozagrel hydrochloride hydrate (JAN); Ozagrel sodium (JP18); Cilostazol (JP18/USP/INN); Ximelagatran (JAN/USAN/INN); Clinprost (JAN/INN); Beraprost (USAN); Iloprost (USAN/INN); Abciximab (USAN/INN); Bivalirudin (USAN/INN); Cangrelor (USAN/INN); Cangrelor tetrasodium (USAN); Ciprostene calcium (USAN); Daltroban (USAN/INN); Dazmegrel (USAN/INN); Dazoxiben hydrochloride (USAN); Desirudin (USAN/INN); Efegatran sulfate (USAN); Napsagatran (USAN); Elarofiban (USAN); Furegrelate sodium (USAN); Ifetroban (USAN/INN); Ifetroban sodium (USAN); Lamifiban (USAN/INN); Lotrafiban hydrochloride (USAN); Orbofiban acetate (USAN); Pirmagrel (USAN/INN); Prasugrel hydrochloride (JAN/USAN); Ridogrel (USAN/INN); Roxifiban acetate (USAN); Sibrafiban (USAN/INN); Sulotroban (USAN/INN); Terbogrel (USAN/INN); Treprostinil (JAN/USAN/INN); Vapiprost hydrochloride (JAN/USAN); Xemilofiban hydrochloride (USAN); Thrombomodulin alfa (USAN/INN); Giripladib (USAN); Tadocizumab (USAN); Lepirudin (INN); Eptifibatide (INN); Dabigatran etexilate mesylate (USAN); Picotamide (BAN); Indobufen (INN); Melagatran (INN); Dabigatran etexilate (USAN/INN); Cinaciguat (JAN/INN); Clopidogrel (USP/INN); Iloprost tromethamine; Ozagrel (INN); Ticlopidine (INN); Tirofiban (INN); Treprostinil monosodium salt; Freeze-dried human blood-coagulation factor VIII; Regrelor disodium (USAN); Ticagrelor (JAN/USAN/INN); Fostamatinib disodium (USAN); Riociguat (JAN/USAN/INN); Elinogrel (USAN/INN); Elinogrel potassium (USAN); Dabigatran (USAN/INN); Vorapaxar (USAN/INN); Vorapaxar sulfate (JAN/USAN); Egaptivon pegol (USAN); Selexipag (JAN/USAN/INN); Treprostinil diolamine (USAN); Clopidogrel hydrochloride; Clopidogrel besilate; Acalabrutinib (JAN/USAN/INN); Vericiguat (JAN/USAN/INN); Tirabrutinib hydrochloride (JAN/USAN); Caplacizumab (USAN/INN); Entospletinib (USAN/INN); Praliciguat (USAN/INN); Bivalirudin trifluoroacetate (USAN); Vecabrutinib (USAN/INN); Fenebrutinib (USAN/INN); Olinciguat (USAN/INN); Branebrutinib (USAN); Vecabrutinib succinate (USAN); Acalabrutinib maleate (USAN); Mivavotinib (USAN/INN); Mivavotinib citrate (USAN); Rilzabrutinib (JAN/USAN/INN); Pirtobrutinib (JAN/USAN); Zalunfiban (USAN); Luxeptinib (USAN); Orelabrutinib (USAN/INN); Zalunfiban acetate (USAN); Edralbrutinib (USAN/INN); Glenzocimab (USAN/INN); Nemtabrutinib (USAN/INN); Apadamtase alfa (INN); Cinaxadamtase alfa (INN); Tirabrutinib (USAN/INN); Treprostinil phosphate (USAN); Acalabrutinib maleate hydrate (JAN); Bexotegrast (USAN/INN); Apadamtase alfa and cinaxadamtase alfa; Zelebrudomide (USAN); Rondaptivon pegol; Sumecigrel (USAN/INN); Avenciguat (USAN/INN); Bexobrutideg (USAN); Docirbrutinib (USAN/INN); Docirbrutinib mesylate (USAN)

Related pathways:
* Arachidonic acid metabolism; Rap1 signaling pathway; Calcium signaling pathway; PI3K-Akt signaling pathway; Complement and coagulation cascades; Renal cell carcinoma

References:
* Li Z et al. Signaling during platelet adhesion and activation. Arterioscler Thromb Vasc Biol 30:2341-9 (2010) doi:10.1161/ATVBAHA.110.207522
* Broos K et al. Blood platelet biochemistry. Thromb Res 129:245-9 (2012) doi:10.1016/j.thromres.2011.11.002
* Jurk K and Kehrel BE. Platelets: physiology and biochemistry. Semin Thromb Hemost 31:381-92 (2005) doi:10.1055/s-2005-916671
* Offermanns S. Activation of platelet function through G protein-coupled receptors. Circ Res 99:1293-304 (2006) doi:10.1161/01.RES.0000251742.71301.16
* Varga-Szabo D et al. Cell adhesion mechanisms in platelets. Arterioscler Thromb Vasc Biol 28:403-12 (2008) doi:10.1161/ATVBAHA.107.150474
* Yin H et al. Src family tyrosine kinase Lyn mediates VWF/GPIb-IX-induced platelet activation via the cGMP signaling pathway. Blood 112:1139-46 (2008) doi:10.1182/blood-2008-02-140970
* Bergmeier W and Stefanini L. Novel molecules in calcium signaling in platelets. J Thromb Haemost 7 Suppl 1:187-90 (2009) doi:10.1111/j.1538-7836.2009.03379.x
* Cifuni SM et al. CalDAG-GEFI and protein kinase C represent alternative pathways leading to activation of integrin alphaIIbbeta3 in platelets. Blood 112:1696-703 (2008) doi:10.1182/blood-2008-02-139733
* Heemskerk JW et al. Platelet-based coagulation: different populations, different functions. J Thromb Haemost 11:2-16 (2013) doi:10.1111/jth.12045
* Rivera J et al. Platelet receptors and signaling in the dynamics of thrombus formation. Haematologica 94:700-11 (2009) doi:10.3324/haematol.2008.003178
* Banno A and Ginsberg MH. Integrin activation. Biochem Soc Trans 36:229-34 (2008) doi:10.1042/BST0360229
* Angiolillo DJ and Ferreiro JL. Platelet adenosine diphosphate P2Y12 receptor antagonism: benefits and limitations of current treatment strategies and future directions. Rev Esp Cardiol 63:60-76 (2010) doi:10.1016/s1885-5857(10)70010-4
* Joo SJ. Mechanisms of Platelet Activation and Integrin alphaIIbeta3. Korean Circ J 42:295-301 (2012) doi:10.4070/kcj.2012.42.5.295
* Harper MT and Poole AW. Diverse functions of protein kinase C isoforms in platelet activation and thrombus formation. J Thromb Haemost 8:454-62 (2010) doi:10.1111/j.1538-7836.2009.03722.x
* Fitch-Tewfik JL and Flaumenhaft R. Platelet granule exocytosis: a comparison with chromaffin cells. Front Endocrinol (Lausanne) 4:77 (2013) doi:10.3389/fendo.2013.00077
* Boylan B et al. Identification of FcgammaRIIa as the ITAM-bearing receptor mediating alphaIIbbeta3 outside-in integrin signaling in human platelets. Blood 112:2780-6 (2008) doi:10.1182/blood-2008-02-142125
